Reaction: glycyrrhetinate (MNXM1365666) + 3 Flavin (MNXM729101) + 4 H2O (WATER) = 11-oxo-beta-amyrin (MNXM1371460) + 3 Reduced flavin (MNXM728242) + 3 O2 (MNXM735438)
Not balanced or not checked.
Compounds:
- glycyrrhetinate (MNXM1365666; chebi:17573), C30H45O4, charge -1, SMILES CC1(C)[C@@H](O)CC[C@]2(C)[C@H]3C(=O)C=C4[C@@H]5C[C@@](C)(C(=O)[O-])CC[C@]5(C)CC[C@@]4(C)[C@]3(C)CC[C@@H]12
- Flavin (MNXM729101; seedM:cpd11630), C12H9N4O2*, charge 0, SMILES [*]N1C2=CC(C)=C(C)C=C2N=C2C(=O)NC(=O)N=C21
- H2O (WATER; mnx:WATER), H2O, charge 0, SMILES [H]O[H]
- 11-oxo-beta-amyrin (MNXM1371460; chebi:63184), C30H48O2, charge 0, SMILES CC1(C)CC[C@]2(C)CC[C@]3(C)C(=CC(=O)[C@@H]4[C@@]5(C)CC[C@H](O)C(C)(C)[C@@H]5CC[C@]43C)[C@@H]2C1
- Reduced flavin (MNXM728242; seedM:cpd21035), C12H11N4O2*, charge 0, SMILES [*]N1C2=CC(C)=C(C)C=C2NC2C(=O)NC(=O)N=C21
- O2 (MNXM735438; chebi:15379), O2, charge 0, SMILES O=O

The same reaction in each source database:
- ModelSEED: 3 O2 + 3 Reduced flavin + 11-Oxo-beta-amyrin = 4 H2O + 4 H+ + 3 Flavin + 3-beta-hydroxyglycyrrhetinate

Names: 11-oxo-beta-amyrin 30-oxidase
EC numbers: 1.14.14.115 (11-oxo-beta-amyrin 30-oxidase)
Source identifiers: ModelSEED rxn45839
MetaNetX MNXR186535
